MNXR114748: S-adenosyl-L-methionine:dTDP-4-(methylamino)-2,3,4,6-tetradeoxy-alpha-D-erythro-hexopyranose N-methyltransferase

Reaction: S-adenosyl-L-homocysteine + dTDP-alpha-D-forosamine + H(+) = dTDP-4-(methylamino)-2,3,4,6-tetradeoxy-alpha-D-erythro-hexopyranose + S-adenosyl-L-methionine
Mass and charge balanced.
EC numbers: 2.1.1.324 (dTDP-4-amino-2,3,4,6-tetradeoxy-D-glucose N,N-dimethyltransferase)

The same reaction in each source database:
- KEGG R11453 (S-adenosyl-L-methionine:dTDP-4-(methylamino)-2,3,4,6-tetradeoxy-alpha-D-erythro-hexopyranose N-methyltransferase): S-Adenosyl-L-methionine + dTDP-4-(methylamino)-2,3,4,6-tetradeoxy-D-glucose <=> S-Adenosyl-L-homocysteine + dTDP-D-forosamine
- MetaCyc RXN-12408: S-adenosyl-L-methionine + dTDP-N-monodesmethyl-alpha-D-forosamine => S-adenosyl-L-homocysteine + dTDP-alpha-D-forosamine + H+
- Rhea 49156: dTDP-4-(methylamino)-2,3,4,6-tetradeoxy-alpha-D-erythro-hexopyranose + S-adenosyl-L-methionine = dTDP-alpha-D-forosamine + S-adenosyl-L-homocysteine + H(+)
- ModelSEED rxn22873 (S-adenosyl-L-methionine-dependent TDP-N-monodesmethyl-D-forosamine 4-N-methyltransferase; RXN-12408.c; S-adenosyl-L-methionine-dependent dTDP-N-monodesmethyl-D-forosamine 4-N-methyltransferase): S-Adenosyl-L-methionine + TDP-N-monodesmethyl-D-forosamine = S-Adenosyl-homocysteine + H+ + dTDP-D-forosamine
